succinate dehydrogenase assembly factor 2
KEGG ortholog K18168
Symbol: SDHAF2, SDH5

## Diseases
- Paraganglioma (H02538)

## Functional classification
- KEGG Orthology (KO) > Brite Hierarchies > Protein families: genetic information processing > Mitochondrial biogenesis
- Mitochondrial biogenesis > Mitochondrial quality control factors > Mitochondrial respiratory chain complex assembly factors > Complex-II assembly factors

## Genes in model organisms
- Homo sapiens (human): SDHAF2
- Mus musculus (house mouse): Sdhaf2
- Drosophila melanogaster (fruit fly): CG12895, CG14757
- Saccharomyces cerevisiae (budding yeast): SDH5
- Rattus norvegicus (rat): Sdhaf2
- Danio rerio (zebrafish): sdhaf2
- Schizosaccharomyces pombe (fission yeast): emi5

## References
- Hao HX et al. SDH5, a gene required for flavination of succinate dehydrogenase, is mutated in paraganglioma. Science 325:1139-42 (2009) PMID:19628817
